3,6-dichloro-3a-methyl-dihydro-3H-furo[3,2-b]furan-2,5-dione (cpd33842) in ModelSEED biochemistry

formula C7H6Cl2O4, charge 0, mass 225.028; SMILES CC12OC(=O)C(Cl)C1OC(=O)C2Cl; InChIKey KLEBNLYFOJVEMW-UHFFFAOYSA-N

MetaCyc CPD-18472

Consumed in:
- 3,6-dichloro-3a-methyl-dihydro-3H-furo[3,2-b]furan-2,5-dione <=> 2 H+ + Cl- + 2-chloro-3-methyl-dienelactone (rxn40839)
- 3,6-dichloro-3a-methyl-dihydro-3H-furo[3,2-b]furan-2,5-dione => H+ + 2,5-dichloro-3-methyl-muconolactone (rxn47416)